# CSNK2B (casein kinase 2 beta)

Organism: Homo sapiens
Source: PhosphoSitePlus regulatory sites

Modified sites with a known effect (3):
- S2 phosphorylation: ______MsSSEEVSW | function: protein stabilization; enzymatic activity, induced | protein binding: CK2B (induced) | PMID 12032843; 8269941
- S3 phosphorylation: _____MSsSEEVSWI | function: protein stabilization | PMID 12032843
- S4 phosphorylation: ____MSSsEEVSWIS | function: protein stabilization | PMID 12032843

Protein type: KINASE; Protein kinase, regulatory subunit
UniProt: P67870
